A KEGG ortholog group

## Pathways
  Two-component system (map02020)

## Functional classification
  KEGG Orthology (KO) > Brite Hierarchies > Protein families: signaling and cellular processes > Bacterial toxins
  Bacterial toxins > Type III toxins: Intracellular toxins > Others > Insecticidal toxin FitD/Mcf

This ortholog is insecticidal toxin.
KEGG ortholog K19615
Symbol: fitD, mcf

## References
  Pechy-Tarr M et al. Molecular analysis of a novel gene cluster encoding an insect toxin in plant-associated strains of Pseudomonas fluorescens. Environ Microbiol 10:2368-86 (2008) doi:10.1111/j.1462-2920.2008.01662.x
  Daborn PJ et al. A single Photorhabdus gene, makes caterpillars floppy (mcf), allows Escherichia coli to persist within and kill insects. Proc Natl Acad Sci U S A 99:10742-7 (2002) doi:10.1073/pnas.102068099
  Kupferschmied P et al. Domain shuffling in a sensor protein contributed to the evolution of insect pathogenicity in plant-beneficial Pseudomonas protegens. PLoS Pathog 10:e1003964 (2014) doi:10.1371/journal.ppat.1003964
